CTP biosynthesis via de novo pathway in Schizosaccharomyces pombe (strain 972 / ATCC 24843) (Fission yeast)

Class: Pyrimidine metabolism

Sub-pathway: CTP from UDP
Step 2 of 2: CTP synthase, gene ura7, UniProt O42644, EC 6.3.4.2
  UTP + L-glutamine + ATP + H2O = CTP + L-glutamate + ADP + phosphate + 2 H(+) [RHEA:26426]
